Uridine Diphosphate Galactose
Mus musculus, Comparative Toxicogenomics Database, MeSH D014531

Uridine Diphosphate Galactose results in increased activity of protein:
- Gpr17 (PMID 18974869)

Effects on cell and tissue processes:
- [2-chloroethyl ethyl sulfide affects metabolic process] which results in increased abundance of Uridine Diphosphate Galactose, in Plasma (PMID 34534560)
